MNXR114015: 6-amino-6-deoxyfutalosine deaminase

Reaction: H(+) + 6-amino-6-deoxyfutalosine + H2O = futalosine + NH4(+)
Mass and charge balanced.
Compounds:
- H(+) (MNXM1; mnx:PROTON), H, charge 1, SMILES [H+]
- 6-amino-6-deoxyfutalosine (MNXM41844; chebi:64286), C19H18N5O6, charge -1, SMILES NC1=NC=NC2=C1N=CN2[C@@H]1O[C@H](CCC(=O)C2=CC(C(=O)[O-])=CC=C2)[C@@H](O)[C@H]1O
- H2O (WATER; mnx:WATER), H2O, charge 0, SMILES [H]O[H]
- futalosine (MNXM3596; chebi:58863), C19H17N4O7, charge -1, SMILES O=C([O-])C1=CC=CC(C(=O)CC[C@H]2O[C@@H](N3C=NC4=C3N=CNC4=O)[C@H](O)[C@@H]2O)=C1
- NH4(+) (MNXM729302; chebi:28938), H4N, charge 1, SMILES [H][N+]([H])([H])[H]
EC numbers: 3.5.4.40 (aminodeoxyfutalosine deaminase)

The same reaction in each source database:
- KEGG R10695 (6-amino-6-deoxyfutalosine deaminase): 6-Amino-6-deoxyfutalosine + H2O <=> Futalosine + Ammonia
- MetaCyc RXN-14910: 6-amino-6-deoxyfutalosine + H2O + H+ => futalosine + ammonium
- Rhea 40075: 6-amino-6-deoxyfutalosine + H2O + H(+) = futalosine + NH4(+)
- ModelSEED rxn40436 (6-amino-6-deoxyfutalosine deaminase): H2O + H+ + 6-amino-6-deoxyfutalosine = NH3 + Futalosine
- ModelSEED rxn43779: H2O + H+ + 6-amino-6-deoxyfutalosine = Futalosine + NH4+
- VMH ADXFTDA: Water + 6-Amino-6-deoxyfutalosine => Ammonium + Futalosinate
